Pathway figure: Multifaceted Role of TGFB in Gastrointestinal Tumors
Paper: The Multifaceted Role of TGF-β in Gastrointestinal Tumors. Fabio Sabbadini, et al. Cancers (Basel). 2021 Aug;13(16):3960. PMC8391793, F1

Caption: Schematic representation of TGF-β signaling pathway. In the canonical pathway (right), TGF-β ligand binds to membranous TBβRII homodimers with high affinity. This figure was created with BioRender.com, accessed on 4 June 2021.
